MED4 (mediator complex subunit 4)
Signalling relations curated in SPIKE. Organism: Homo sapiens.

Upstream: ATR regulates (effect not stated) MED4 by phosphorylation. QIN [Mu 2007, PMID 17478428]
Interacts with: MCRS1 (IP) [PMID 16189514]; MED10 (Y2H) [PMID 17145710]; AP2M1 (IP) [PMID 16189514, 16713569]; MED14 (Y2H) [PMID 17145710]; MED9 (Y2H) [PMID 17145710]; MED29 (Y2H) [PMID 17145710]; TRAPPC3 (Y2H) [PMID 16189514]; ATF7IP (Y2H) [PMID 15231748]; MED26 (Y2H) [PMID 17145710]; MED19 (Y2H) [PMID 17145710]; TNFAIP8 (IP) [PMID 16189514]; MED25 [PMID 14638676]; CDK19 (Y2H) [PMID 17145710]